Organism: Mus musculus

Receptors in cell-cell communication lists:
- Il17ra (Interleukin-17 receptor A): listed by Baccin 2020, Cain 2020, CellTalkDB, ConnectomeDB2025, NicheNet v1, OmniPath ligrecextra, Skelly 2018, Yuzwa 2016; stimulation; Interleukin; secreted ligand; curators' verdict: not expressed; PMID 23695682, 18684971, 9367539, 19838198, 11058597, 33961781, 36260993, 17911633, 35863378, 28827714
- Il17rc (Interleukin-17 receptor C): listed by Baccin 2020, Cain 2020, CellTalkDB, ConnectomeDB2025, NicheNet v1, OmniPath ligrecextra, Skelly 2018, Yuzwa 2016; inferred from the human pair; stimulation; Interleukin; secreted ligand; curators' verdict: not expressed; PMID 17911633, 18684971, 19838198, 36260993, 35863378
- Il17rd (Interleukin-17 receptor D): listed by CellTalkDB, ConnectomeDB2025; PMID 23047677, 31175175
- Il17ra+Il17rc: listed by CellChatDB v2; IL17 signalling; secreted signaling; KEGG: mmu04060

Ligand: Il17a
Protein name: Interleukin-17A